SAT2 (Homo sapiens): relations recorded in Comparative Toxicogenomics Database
Gene-to-gene relations here were derived automatically, often by joining two papers through a shared chemical. They need not mean that one gene acts on the other.

SAT2 has its expression controlled by INS [PMID 28628672]; NOG [PMID 27188386]; PPARA [PMID 19710929].
SAT2 has its state changed by ABCB1 [PMID 25728017, 28903495]; ABCC1 [PMID 12018890, 23052202, 26598702]; ALAD [PMID 16341691, 19515364, 20510440, 28903495, 30025905, 30081045]; ALDH2 [PMID 28212632, 28903495]; AQP9 [PMID 15336539, 16968895, 19100828, 23563754, 25953102, 26598702]; BACH1 [PMID 28903495, 36096218]; CSF3 [PMID 22940758, 26598702]; GCLM [PMID 25728017, 28903495]; GSTT1 [PMID 25728017, 28903495]; HECTD4 [PMID 28212632, 28903495]; MT2A [PMID 22005883, 28903495]; MYL2 [PMID 28212632, 28903495]; SLC11A2 [PMID 25483413, 28903495]; SLC2A1 [PMID 17064664, 26598702]; SLC4A7 [PMID 17687451, 28903495]; STIM1 [PMID 24953315, 28903495]; TRPC1 [PMID 24953315, 28903495]; VDR [PMID 19515364, 20692022, 23433214, 28903495].
SAT2 is affected by (-)-epigallocatechin 3-gallate [PMID 22079256]; 17beta-estradiol [PMID 23019147, 31614463]; 2,3,7,8-tetrachlorodibenzodioxine [PMID 21570461, 22574217]; 3-isobutyl-1-methyl-7H-xanthine [PMID 28628672]; Arsenic Trioxide [PMID 26598702]; CGP 52608 [PMID 28238834]; Lactic Acid [PMID 30851411]; N(alpha)-methyl-L-tryptophan [PMID 31054353]; Resveratrol [PMID 23557933]; aristolochic acid A [PMID 33212167]; benzo[a]pyrene [PMID 21632981]; bisphenol A [PMID 25181051, 29275510, 30903817, 31601247]; bisphenol F [PMID 28628672]; carbamazepine [PMID 24752500]; crocidolite asbestos [PMID 29523930]; cyclosporin A [PMID 25562108]; dexamethasone [PMID 28628672]; diclofenac [PMID 24752500]; diuron [PMID 35967413]; dorsomorphin [PMID 27188386]; doxorubicin [PMID 29803840]; ethyl methanesulfonate [PMID 23649840]; formaldehyde [PMID 23649840]; hydrogen peroxide [PMID 20044591]; indometacin [PMID 28628672].
SAT2 is affected by lead(0) [PMID 28903495]; methyl methanesulfonate [PMID 23649840]; phenobarbital [PMID 19159669]; pirinixic acid [PMID 19710929]; potassium chromate [PMID 22079256]; sodium arsenite [PMID 22714537]; trichostatin A [PMID 26272509, 27188386]; valproic acid [PMID 23179753, 24383497, 24935251, 25192806, 25979313, 26272509 and 2 more].
SAT2 is in a complex with RORA.